BHLH_TRANSCRIPTION_FACTOR_FAMILY
Arabidopsis thaliana, PlantGSEA

bHLH Transcription Factor Family

Collection: other

Genes (158):
CPUORF7, LRL2, NAI1, BS1, MYC4, FBH4, bHLH115, PIL5, HEC2, AT2G31220, AT5G50010, BHLH100, ALC, AT5G62610, HFR1, HBI1, AT5G56960, AT1G72210, AT2G31215, PRE1, bHLH11, AT5G51790, AT5G10570, UNE12, AT4G25410,
AT2G14760, FBH2, AT4G29930, AT1G64625, LRL3, AT1G68810, AT4G16430, AT4G20970, AIB, bHLH121, AT3G20640, bHLH104, bHLH39, AT1G10610, bHLH34, AT3G19500, AT1G03040, AT4G28815, AT2G31210, BHLH32, AT1G62975, MYC3, FRU, BIM2, BEE2,
AT1G27660, AT4G29100, PIF4, UGT85A3, AT4G30180, BHLH92, bHLH071, AT1G71200, AT2G43140, AT5G50915, AT1G68920, AT5G09460, AT1G09250, UPB1, TT8, MEE8, AT3G61950, CIB1, AT3G23690, CES, GL3, AT3G17100, HEC3, FBH3, AT2G46810,
AT1G22490, AT5G57150, FMA, HEC1, IND, RHD6, FBH1, AT3G22100, BIM3, PIL1, SPCH, AT3G57800, AT4G30410, BNQ2, PIF3, AT3G56770, AT1G68240, AT3G06590, bHLH38, AT4G28800, AT2G22750, AT1G06170, RSL2, ILR3, AT4G05170,
bHLH093, AT5G65320, EGL3, AT5G48560, LHW, ATMYC1, LRL1, RSL1, AT3G07340, AT4G01460, AT1G12540, AT3G21330, AT2G34820, AT1G29950, BHLH101, B70, DYT1, AT1G10120, AT2G42300, AMS, AT5G43175, AT2G41130, AIF1, AT1G01260, BPEp,
MYC2, SPT, CIB5, AT4G28811, SCRM2, AT4G00870, SAC51, MUTE, AT5G51780, NIG1, IBH1, RSL4, UNE10, AT1G31050, BNQ3, PIL2, ICE1, BIM1, AT4G25400, AT1G61660, AT1G05710, PYE, PIF7, AT2G31730, BEE1,
AT2G40200, PIL6, AT1G05805, AT4G28790, AT1G30670, AT4G37850, AT2G22760, BEE3
